(S,S)-Tartaric acid (cpd19018) in ModelSEED biochemistry

formula C4H4O6, charge -2, mass 150.0; SMILES O=C([O-])[C@@H](O)[C@H](O)C(=O)[O-]; InChIKey FEWJPZIEWOKRBE-LWMBPPNESA-L

Synonyms: (-)-Tartaric acid; (-)-tartaric acid; (-)-tartrate; (2S,3S)-2,3-dihydroxybutanedioate; (2S,3S)-2,3-dihydroxysuccinate; (2S,3S)-Tartaric acid; (2S,3S)-tartaric acid; (2S,3S)-tartrate

KEGG C02107; MetaCyc D-TARTRATE; ChEBI 30927; BiGG tartr__D, tartr__L

Formed in:
- Succinate [inside] + (S,S)-Tartaric acid [outside] <=> Succinate [outside] + (S,S)-Tartaric acid [inside] (rxn29229)
- Na+ [outside] + (S,S)-Tartaric acid [outside] <=> Na+ [inside] + (S,S)-Tartaric acid [inside] (rxn30525)
- (S,S)-Tartaric acid [outside] <=> (S,S)-Tartaric acid [inside] (rxn50357)
Consumed in:
- (S,S)-Tartaric acid => H2O + Oxaloacetate (rxn15040, EC 4.2.1.81)